# Ras-related protein Rap-1b (gene RAP1B, UniProt P61224, HMDBP08162, locus 12q14); also called GTP-binding protein smg p21B

Organism: Homo sapiens
EC: 3.6.5.2
Location: Cell membrane; Cytoplasm; cytosol
General function: Involved in GTP binding
Specific function: GTP-binding protein that possesses intrinsic GTPase activity
Domains: Ras (PF00071)

## Associated metabolites
Cyclic AMP

## Gene Ontology
Component: cell part; intracellular; membrane
Function: gtpase activity; gtp binding; guanyl ribonucleotide binding; guanyl nucleotide binding; nucleoside-triphosphatase activity; purine nucleotide binding; pyrophosphatase activity; hydrolase activity, acting on acid anhydrides, in phosphorus-containing anhydrides; binding; nucleotide binding; catalytic activity; hydrolase activity; hydrolase activity, acting on acid anhydrides
Process: regulation of biological process; biological regulation; intracellular signal transduction; small gtpase mediated signal transduction; regulation of cellular process; signal transduction

## References
PMID 14702039, PMID 15489334, PMID 17974005, PMID 12665801, PMID 3141412, PMID 17509819, PMID 3137530, PMID 1696481, PMID 2123345, PMID 18309292, PMID 18660803